Type: natural product

Targets:
- CoV Non-structural protein 13 [ORF1ab] (inhibitor, inhibition; pIC50 5.5; sars-cov-2; PMID 38301954)
- TAS2R39 [TAS2R39] (agonist; pEC50 4.4; human; PMID 24117141)
- TRPM8 [TRPM8] (channel blocker; pIC50 5.8; human; PMID 33877504)

Ligand: scutellarein